Curated chemical-gene interactions, Comparative Toxicogenomics Database
Organism: Rattus norvegicus

Interactions in context:
- the compound inhibits the reaction [Ethanol results in increased expression of ACTA2 protein] (PMID 22446813)
- the compound inhibits the reaction [Ethanol results in increased expression of BCL2 mRNA] (PMID 22446813)
- the compound inhibits the reaction [Ethanol results in increased expression of IL6 protein] (PMID 22446813)
- the compound inhibits the reaction [Ethanol results in increased activity of MPO protein] (PMID 22446813)
- the compound inhibits the reaction [Ethanol results in increased expression of TGFB1 protein] (PMID 22446813)
- the compound inhibits the reaction [Ethanol results in increased expression of TNF protein] (PMID 22446813)

Compound: homoorientin (MeSH C057912)
